# tig

Organism: Escherichia coli K-12 MG1655
Source: RegulonDB 14.5
Location: 455133-456431, forward strand
Promoter sequences: the transcription start is the capital letter

Genes in order:
1. tig (b0436): trigger factor

Transcription units:
- tig, from promoter tigp1, start -140 from tig, sequence tacgcgacagcgcgcaataaccgttctcgactcataaaagtgatgccgctataatgccgcGtcctatttgaatgctttcgg. Weak evidence.
- tig. Weak evidence, PMID 2684651.
- tig, from promoter tigp2, start -11 from tig, sequence tccgcgaagccaacaacctgtgcttgcggggtaagagttgaccgagcactgtgattttttGaggtaacaagatgcaagttt. Weak evidence.
